Hsp70 Interacts with Mitogen-Activated Protein Kinase (MAPK)-Activated Protein Kinase 2 To Regulate p38MAPK Stability and Myoblast Differentiation during Skeletal Muscle Regeneration.
Source: Biofactoid, through Pathway Commons. Organism: Homo sapiens.
The pairs below are inferred automatically from reactions and complexes. Any citations are for those, not for the pair itself.

Relations between its molecules:
- HSPA1A interacts with MAPKAPK2 [PMID 30021884].

Genes (2): HSPA1A, MAPKAPK2